Organism: Cytophaga hutchinsonii ATCC 33406
Source: RegPrecise 3
Regulator type: Transcription factor
Regulation mode: repressor
Size: 3 genes in 1 operons
Method: comparative genomics reconstruction; positions are relative to the first gene's start codon

Regulated operons:
- prs-CHU_2423-nadV. Sites: TTTGCGTAATTTTTACACAAA at -52 (score 6.9); ATTGCGTAATAATTACACAAA at -1 (score 6.8). Genes: prs (CHU_2422): Ribose-phosphate pyrophosphokinase (EC 2.7.6.1); CHU_2423: hypothetical protein; nadV (CHU_2424): Nicotinamide phosphoribosyltransferase (EC 2.4.2.12).

Regulon: NrtR regulon
Biological process: NAD biosynthesis
Effector: Adenosine diphosphate ribose
Regulator family: NrtR
Regulator locus tag: CHU_2421
Regulog: NrtR - Sphingobacteria
